Pathway figure: Schematic description of the early Ca2+signaling pathway initiated by activated GPCRs
Paper: Neutrophil Signaling That Challenges Dogmata of G Protein-Coupled Receptor Regulated Functions. Claes Dahlgren, et al. ACS Pharmacol Transl Sci. 2020 Apr 10;3(2):203-220. PMC7155189, Figure 2
Text mining of the figure suggests these Homo sapiens genes: CA1, PLCB3, PLCB4, PLCB1, PLCB2, PRKCA, PRKCE, PRKCG, PRKCH, PRKCQ, PRKCB, PRKCD, PRKCI, PRKCZ, PRKD3, PLP2

Caption: Schematic description of the early Ca2+signaling pathway initiated by activated GPCRs. Activation of phospholipase (PLCβ) immediately downstream of an agonist-occupied GPCR is mediated either by the Gαq-subunit of the activated G protein (signaling to the left) or by the Gβγ subunit of Gαi-linked GPCRs (signaling to the right). PLC hydrolyzes PIP2 to generate DAG and IP3. Binding of IP3 to its receptor on the endoplasmic reticulum (ER) results in a release of Ca2+ from this storage organelle to the cytosol. A depletion of Ca2+ in the ER triggers an opening of store-operated Ca2+ channels in the plasma membrane (to the far right and left), and a second wave of Ca2+ enters the cytoplasm. The Ca2+-dependent PKC may be activated by a combined effect of Ca2+ and DAG formed during hydrolysis of PIP2.
